triokinase
EC 2.7.1.28
Class: Transferases > Transferring phosphorus-containing groups > Phosphotransferases with an alcohol group as acceptor
Systematic name: ATP:D-glyceraldehyde 3-phosphotransferase
Also called: triose kinase

Reaction:
ATP + D-glyceraldehyde = ADP + D-glyceraldehyde 3-phosphate

Reactions in KEGG:
ATP + D-Glyceraldehyde <=> ADP + D-Glyceraldehyde 3-phosphate (R01059)

Substrates:
ATP; D-glyceraldehyde

Products:
ADP; D-glyceraldehyde 3-phosphate

Pathways:
Fructose and mannose metabolism (map00051)

Orthologs:
triose/dihydroxyacetone kinase / FAD-AMP lyase (cyclizing) (DAK, TKFC, K00863): human TKFC; budding yeast DAK2, DAK1; Arabidopsis AT1G48430

History:
EC 2.7.1.28 created 1961

References:
HERS HG and KUSAKA T. [The metabolism of fructose-1-phosphate in the liver.] Biochim Biophys Acta 11:427-37 (1953) PMID:13093749
Sillero MA et al. Enzymes involved in fructose metabolism in lir and the glyceraldehyde metabolic crossroads. Eur J Biochem 10:345-50 (1969) PMID:5823111
